MNXR137246: D-3-hydroxyacyl-CoA dehydrogenase

Reaction: NADH (MNXM10) + 3-keto-C18-CoA (MNXM6821) = 3-hydroxy-C18-CoA (MNXM6806) + NAD(+) (MNXM8)
Not balanced or not checked.

The same reaction in each source database:
- ModelSEED rxn12965 (D-3-hydroxyacyl-CoA dehydrogenase; FOX2_1): NAD + 3-hydroxy-C18-CoA = NADH + H+ + 3-keto-C18-CoA
